Reaction: Hg(2+) [side 1] = Hg(2+) [side 2]
Mass and charge balanced. Transport between compartments.
Compounds:
- Hg(2+) (MNXM1562; chebi:16793), Hg, charge 2, SMILES [Hg+2]

The same reaction in each source database:
- BiGG: Mercury  charged 2  Hg [model boundary] = Mercury  charged 2  Hg [extracellular]
- BiGG: Mercury  charged 2  Hg [periplasm] = Mercury  charged 2  Hg [extracellular]
- BiGG: Mercury  charged 2  Hg [cytosol] = Mercury  charged 2  Hg [periplasm]
- BiGG: Mercury  charged 2  Hg [cytosol] = Mercury  charged 2  Hg [extracellular]
- Rhea: Hg(2+)(in) = Hg(2+)(out)
- ModelSEED: Hg2+ [outside] = Hg2+ [inside]
- ModelSEED: Hg2+ [inside] = Hg2+ [outside]
- VMH: Hg2+ [extracellular] => Hg2+ [periplasm]

Names: Hg2+ exchange; Mercury (Hg+2) transport via diffusion (extracellular to periplasm); Mercury Hg2 transport via diffusion periplasm to cytoplasm; Mercury transport; TRANS-RXNAVI-27772.ce; mercury (Hg+2) transport via diffusion; mercury transp or t; mercury transport; mercury (Hg+2) transport via diffusion (extracellular to periplasm); HG2tex

Source identifiers: BiGG EX_hg2_e, BiGG HG2tex, BiGG HG2tppi, BiGG HGt, Rhea 32815, ModelSEED rxn05586, ModelSEED rxn08717, VMH HG2tex
MetaNetX MNXR100625
